Reaction: 1,2-Diacyl-sn-glycerol(16:1(9Z)/20:4(5Z,8Z,11Z,14Z)) (MNXM1091528) + Phosphatidylethanolamine(18:0/20:4(5Z,8Z,11Z,14Z)) (MNXM1093872) = Triacylglycerol (16:1(9Z)/20:4(5Z,8Z,11Z,14Z)/20:4(5Z,8Z,11Z,14Z)) (MNXM1094201) + 1-octadecanoyl-sn-glycero-3-phosphoethanolamine (MNXM722840)
Not balanced or not checked.

The same reaction in each source database:
- BiGG: 1-Acyl-sn-glycero-3-phosphoethanolamine (n-C18:0) + Triacylglycerol (16:1(9Z)/20:4(5Z,8Z,11Z,14Z)/20:4(5Z,8Z,11Z,14Z)) = 1,2-Diacyl-sn-glycerol(16:1(9Z)/20:4(5Z,8Z,11Z,14Z)) + Phosphatidylethanolamine(18:0/20:4(5Z,8Z,11Z,14Z))

Names: Phospholipid: diacylglycerol acyltransferase (16:1(9Z)/20:4(5Z,8Z,11Z,14Z)/20:4(5Z,8Z,11Z,14Z))

Source identifiers: BiGG PLDAGAT_HDE_ARA_ARA_PE_12_c
MetaNetX MNXR161190
